Possible Homo sapiens genes, matched automatically to the figure's text: SEMA4D, SRC, CDH5, NOTCH1, NOTCH3, HIF1A, MIR579
Possible Mus musculus genes, matched automatically to the figure's text: Sema4d, Src, Cdh5, Ang2, Notch1, Notch3, Hif1a

Caption: Diabetic retinopathy. Endothelial cells and pericytes are the two regulators of diabetic retinopathy. Hyperglycemia and oxidative stress cause pericyte detachment from the endothelial cells via Notch1/3, HIF1α, and VEGF‐1 signaling pathways. Anti‐VEGF‐1 therapies are used to inhibit detachment of pericytes. Glial cells express Sema4d during hypoxia and upon Sema4d binding to its receptor Plexin B1 in pericytes, mDia/Src pathway gets activated. Activated Src promotes VE‐cadherin internalization and loosens the tight junctions between endothelial cells. Ang1‐Tie2 binding also impairs Src function, while Ang2 inhibits Ang1‐Tie interaction. cPWWP2A circular RNA downregulates miR579, which in turn promotes Ang1 expression.
Paper: Emerging Targets in Type 2 Diabetes and Diabetic Complications. Sevgican Demir, et al. Adv Sci (Weinh). 2021 Sep;8(18):2100275. PMC8456215, F8
Pathway figure: Emerging Targets in Type 2 Diabetes and Diabetic Complications
